Siah1b (MGI:MGI:108063)
Organism: Mus musculus
Type: Gene Ontology causal activity model

Annotated activities:
- Siah1b has ubiquitin protein ligase activity [author statement supported by traceable reference: PMID 11884614]